Organism: Homo sapiens
Source: DisGeNet, disease

Members (4):
1. DUOX2, IGSF1, TPO, TSHR

Category: Endemic Cretinism